EC 2.1.1.297: peptide chain release factor N5-glutamine methyltransferase (BRENDA)
Reaction: S-adenosyl-L-methionine + [peptide chain release factor 1 or 2]-L-glutamine = S-adenosyl-L-homocysteine + [peptide chain release factor 1 or 2]-N5-methyl-L-glutamine
Class: Transferases > Transferring one-carbon groups > Methyltransferases
Synonyms: HemK, HemK methyltransferase family member 2, isoform CRA_c, Hemk1, Hemk2, N5-glutamine methyltransferase, N5-glutamine MTase, N5-glutamine S-adenosyl-L-methionine dependent methyltransferase, N6AMT1, PrmC, PrmC/HemK, release factor glutamine methyltransferase, TM0488

Heurgue-Hamard, V.; Champ, S.; Engstrom, A.; Ehrenberg, M.; Buckingham, R.H. The hemK gene in Escherichia coli encodes the N5-glutamine methyltransferase that modifies peptide release factors (2002), EMBO J., 21, 769-778.
Organisms: Escherichia coli
Protein: prmC (P0ACC1)
Substrates and products: S-adenosyl-L-methionine + [peptide chain release factor 1]-L-glutamine -> S-adenosyl-L-homocysteine + [peptide chain release factor 1]-N5-methyl-L-glutamine; S-adenosyl-L-methionine + [peptide chain release factor 2]-L-glutamine -> S-adenosyl-L-homocysteine + [peptide chain release factor 2]-N5-methyl-L-glutamine
Function: physiological function deletion of peptide release factor N5-glutamine methylase leads to very poor growth on rich media and abolishes methylation of release factor RF1. Fast growing spontaneous revertants of the deletion strain contain the mutation T246A or T246S in release factor RF2
Names used: HemK

Yoon, H.J.; Kang, K.Y.; Ahn, H.J.; Shim, S.M.; Ha, J.Y.; Lee, S.K.; Mikami, B.; Suh, S.W. X-ray crystallographic studies of HemK from Thermotoga maritima, an N5-glutamine methyltransferase (2003), Mol. Cells, 16, 266-269.
Organisms: Thermotoga maritima, Thermotoga maritima DSM 3109
Protein: prmC (Q9WYV8) [Thermotoga maritima, Thermotoga maritima DSM 3109]
Natural substrates and products: S-adenosyl-L-methionine + [peptide chain release factor 1 or 2]-L-glutamine -> S-adenosyl-L-homocysteine + [peptide chain release factor 1 or 2]-N5-methyl-L-glutamine [Thermotoga maritima, Thermotoga maritima DSM 3109]
Function: physiological function (the enzyme modifies the glutamine residue in the universally conserved glycylglycylglutamine (GGQ) motif of peptide chain release factor, resulting in almost complete loss of release activity) [Thermotoga maritima]
Crystal structure: crystallized in the presence of S-adenosylmethionine at 223°C using ammonium sulfate as the precipitant. X-ray diffraction data are collected to 2.5 A resolution from a native crystal. The crystal is orthorhombic, belonging to the space group I222 (or I2(1)2(1)2(1)), with unit-cell parameters of a = 104.24, b = 118.73, and c = 146.62 A. Two (or three) monomers of recombinant HemK are likely to be present in the crystallographic asymmetric unit [Thermotoga maritima]
Cloning: overexpressed in Escherichia coli C41(DE3) [Thermotoga maritima]
Names used: HemK [Thermotoga maritima]; N5-glutamine MTase [Thermotoga maritima]; N5-glutamine S-adenosyl-L-methionine dependent methyltransferase [Thermotoga maritima]; PrmC [Thermotoga maritima]; TM0488 (locus name) [Thermotoga maritima]

Schubert, H.L.; Phillips, J.D.; Hill, C.P. Structures along the catalytic pathway of PrmC/HemK, an N5-glutamine AdoMet-dependent methyltransferase (2003), Biochemistry, 42, 5592-5599.
Organisms: Thermotoga maritima, Thermotoga maritima DSM 3109
Protein: prmC (Q9WYV8) [Thermotoga maritima, Thermotoga maritima DSM 3109]
Crystal structure: to 2.2 A resolution. The C-terminal domain of PrmC adopts the canonical S-adenosyl-L-methionine-dependent methyltransferase fold and shares structural similarity with the nucleotide N-methyltransferases in the active site, including use of a conserved (D/N)PPY motif to select and position the glutamine substrate. Residues of the PrmC 197NPPY200 motif form hydrogen bonds that position the planar Gln side chain such that the lone-pair electrons on the nitrogen nucleophile are oriented toward the methyl group of S-adenosyl-Lmethionine. In the product complex, the methyl group remains pointing toward the sulfur, consistent with either an sp3-hybridized, positively charged Gln nitrogen, or a neutral sp2-hybridized nitrogen in a strained conformation. Due to steric overlap within the active site, proton loss and formation of the neutral planar methylamide product are likely to occur during or after product release [Thermotoga maritima]
Names used: PrmC/HemK [Thermotoga maritima]; release factor glutamine methyltransferase [Thermotoga maritima]

Pannekoek, Y.; Heurgue-Hamard, V.; Langerak, A.A.; Speijer, D.; Buckingham, R.H.; van der Ende, A. The N5-glutamine S-adenosyl-L-methionine-dependent methyltransferase PrmC/HemK in Chlamydia trachomatis methylates class 1 release factors (2005), J. Bacteriol., 187, 507-511.
Organisms: Chlamydia trachomatis, Chlamydia trachomatis ATCC VR-902B
Protein: prmC (B0B9D1) (serovar L2) [Chlamydia trachomatis, Chlamydia trachomatis ATCC VR-902B]
Natural substrates and products: PrmC methylates chlamydia peptide release factors within the tryptic fragment containing the universally conserved sequence motif Gly-Gly-Gln [Chlamydia trachomatis, Chlamydia trachomatis ATCC VR-902B]; S-adenosyl-L-methionine + [peptide chain release factor 1]-L-glutamine -> S-adenosyl-L-homocysteine + [peptide chain release factor 1]-N5-methyl-L-glutamine [Chlamydia trachomatis, Chlamydia trachomatis ATCC VR-902B]; S-adenosyl-L-methionine + [peptide chain release factor 2]-L-glutamine -> S-adenosyl-L-homocysteine + [peptide chain release factor 2]-N5-methyl-L-glutamine [Chlamydia trachomatis, Chlamydia trachomatis ATCC VR-902B]
Substrates and products: PrmC methylates release factors within the tryptic fragment containing the universally conserved sequence motif Gly-Gly-Gln [Chlamydia trachomatis, Chlamydia trachomatis ATCC VR-902B]
Function: physiological function (chlamydial isoform PrmC expression suppresses the growth defect of a prmC knockout strain of Escherichia coli K-12. Overexpression of PrmC in Escherichia coli strongly retards growth to the level of neative control) [Chlamydia trachomatis]
Names used: PrmC [Chlamydia trachomatis]

Wu, R.; Cao, Z. QM/MM study of catalytic methyl transfer by the N5-glutamine SAM-dependent methyltransferase and its inhibition by the nitrogen analogue of coenzyme (2008), J. Comput. Chem., 29, 350-357.
Organisms: Thermotoga maritima, Thermotoga maritima DSM 3109
Protein: prmC (Q9WYV8) [Thermotoga maritima, Thermotoga maritima DSM 3109]
Substrates and products: the catalytic methyl transfer by methyltransferase HemK is an energy-favored process with an activation barrier of 15.7 kcal/mol and an exothermicity of 12.0 kcal/mol, while the coenzyme-modified HemK is unable to catalyze the methyl transfer because of a substantial barrier of 20.6 kcal/mol and instability of the product intermediate. Therefore the nitrogen analogue of the SAM coenzyme should be a practicable inhibitor for the catalytic methyl transfer by HemK. The protein environment, especially the residues Asn197 and Pro198 in the active site, plays a pivotal role in stabilizing the transition state and regulating the positioning of reactive groups [Thermotoga maritima, Thermotoga maritima DSM 3109]
Cofactors: S-adenosyl-L-methionine [Thermotoga maritima]

Yang, Z.; Shipman, L.; Zhang, M.; Anton, B.P.; Roberts, R.J.; Cheng, X. Structural characterization and comparative phylogenetic analysis of Escherichia coli HemK, a protein (N5)-glutamine methyltransferase (2004), J. Mol. Biol., 340, 695-706.
Organisms: Escherichia coli
Protein: prmC (P0ACC1)
Crystal structure: molecular replacement based on the data of Thermotoga maritima enzyme, in complex with the methyl-donor product S-adenosyl-L-homocysteine. Enzyme HemK contains two domains: a putative substrate binding domain at the N-terminus consisting of a five helix bundle and a seven-stranded catalytic domain at the C-terminus that harbors the binding site for S-adenosyl-L-homocysteine. The two domains are linked by a beta-hairpin. The apparent hinge mobility of the two domains may reflect functional importance during the reaction cycle
Names used: HemK

Nie, D.S.; Liu, Y.B.; Lu, G.X. Cloning and primarily function study of two novel putative N5-glutamine methyltransferase (Hemk) splice variants from mouse stem cells (2009), Mol. Biol. Rep., 36, 2221-2228.
Organisms: Mus musculus
Protein: Hemk2 (Q6PRU9), Hemk2 (Q6SKR2) (Hemk2 (Q6PRU9): isoform HemK2; Hemk2 (Q6SKR2): isoform HemK1)
Substrates and products: no evidence for a DNA adenine-methyltransferase activity
Function: physiological function (the cell proliferation decreases after RNAi with Hemk1)
Localisation: nucleus (isoform HemK1 is detected mainly in the nucleus of COS7 cell lines after 24 h post-transfection)
Source tissue: brain (abundant mRNA expression); embryonic stem cell (abundant mRNA expression in embryonic stem cells, weak expression in differentiated embryonic stem cells, proein is most abundant in undifferentiated embryonic stem cells); embryonic stem cell (abundant mRNA expression in embryonic stem cells, weak expression in differentiated embryonic stem cells, protein is most abundant in undifferentiated embryonic stem cells); kidney (weak mRNA expression); no expression in muscle, heart, placenta, pancreas, lung and stomach; testis (abundant mRNA expression)
Names used: HemK methyltransferase family member 2, isoform CRA_c; Hemk1; Hemk2; N6AMT1

Nakahigashi, K.; Kubo, N.; Narita, S.; Shimaoka, T.; Goto, S.; Oshima, T.; Mori, H.; Maeda, M.; Wada, C.; Inokuchi, H. HemK, a class of protein methyl transferase with similarity to DNA methyl transferases, methylates polypeptide chain release factors, and hemK knockout induces defects in translational termination (2002), Proc. Natl. Acad. Sci. USA, 99, 1473-1478.
Organisms: Escherichia coli
Protein: prmC (P0ACC1)
Natural substrates and products: isoform HemK methylates peptide release factors RF1 and RF2 in vitro within the tryptic fragment containing the conserved GGQ motif, and hemK is required for the methylation within the same fragment of, at least, RF1 in vivo; S-adenosyl-L-methionine + [peptide chain release factor 1]-L-glutamine -> S-adenosyl-L-homocysteine + [peptide chain release factor 1]-N5-methyl-L-glutamine; S-adenosyl-L-methionine + [peptide chain release factor 2]-L-glutamine -> S-adenosyl-L-homocysteine + [peptide chain release factor 2]-N5-methyl-L-glutamine
Function: physiological function (a hemK knockout suffers severe growth defects and shows a global shift in gene expression to anaerobic respiration. This shift may lead to the abrogation of photosensitivity by reducing the oxidative stress. Suppressor mutations that abrogate the growth defects of the hemK knockout strain are caused by a threonine to alanine change at codon 246 of polypeptide chain release factor RF2, indicating that hemK plays a role in translational termination. The hemK knockout strain shows an enhanced rate of read-through of nonsense codons and induction of transfer-mRNA-mediated tagging of proteins within the cell. HemK methylates RF1 and RF2 in vitro within the tryptic fragment containing the conserved GGQ motif, and hemK is required for the methylation within the same fragment of, at least, RF1 in vivo)

Holtkamp, W.; Kokic, G.; Jaeger, M.; Mittelstaet, J.; Komar, A.A.; Rodnina, M.V. Cotranslational protein folding on the ribosome monitored in real time (2015), Science, 350, 1104-1107.
Organisms: Escherichia coli
Protein: prmC (P0ACC1) (gene prmC)
Function: analysis of folding of a small five-helix protein domain at the N-terminal domain of Escherichia coli N5-glutamine methyltransferase HemK in real time. The isolated HemK N-terminal domain (residues 1 to 73) forms a stable alpha-helical structure independent of the C-terminal domain. Cotranslational folding of the protein, which folds autonomously and rapidly in solution, proceeds through a compact, non-native conformation that forms within the peptide tunnel of the ribosome. The compact state rearranges into a native-like structure immediately after the full domain sequence has emerged from the ribosome. Both folding transitions are rate-limited by translation, allowing for quasi-equilibrium sampling of the conformational space restricted by the ribosome. Cotranslational folding may be typical of small, intrinsically rapidly folding protein domains
Variants: mutated HemK N-terminal domain in which four conserved Leu residues occur, comprising the hydrophobic core of the N-terminal domain, are simultaneously replaced with Ala (4×A)
Thermal stability: 37 °C (the isolated N-terminal domain with even a single Ala mutation is almost completely unfolded at 37°C)
Crystal structure: analysis of the crystal structure of the HemK N-terminal domain, PDB ID 1T43
Names used: HemK; N5-glutamine methyltransferase; release factor glutamine methyltransferase (UniProt)

Mercier, E.; Rodnina, M. Co-translational folding trajectory of the HemK helical domain (2018), Biochemistry, 57, 3460-3464 .
Organisms: Homo sapiens
Protein: HEMK1 (Q9Y5R4)
Metals and ions: Mg2+ (required)
KM: stopped-flow kinetics, linear kinetic model
Function: the N-terminal alpha-helical domain of the universally conserved N5-glutamine methyltransferase HemK is compacted within the exit tunnel and rearranges into the native fold upon emerging from the ribosome. Analysis of the rapid kinetics of translation and folding monitored by fluorescence resonance energy transfer and photoinduced electron transfer using global fitting to a model for synthesis of the 112-amino acid HemK fragment. The co-translational folding trajectory of HemK starts within the tunnel and passes through four kinetically distinct folding intermediates that may represent sequential docking of helices to a growing compact core. The kinetics of the process is defined entirely by translation
pH optimum: 7.5 (assay at)
Temperature optimum: 37 °C (assay at)
Names used: HemK; Hemk1; N5-glutamine methyltransferase

Kemp, G.; Kudva, R.; de la Rosa, A.; von Heijne, G. Force-profile analysis of the cotranslational folding of HemK and filamin domains comparison of biochemical and biophysical folding assays (2019), J. Mol. Biol., 431, 1308-1314 .
Organisms: Homo sapiens
Protein: HEMK1 (Q9Y5R4)
Function: the cotranslational folding of two small protein domains of different folds - the alpha-helical N-terminal domain of HemK and the beta-rich FLN5 filamin domain - by measuring the force that the folding protein exerts on the nascent chain when located in different parts of the ribosome exit tunnel (force-profile analysis, or FPA), allowing us to compare FPA to three other techniques currently used to study cotranslational folding: real-time FRET, photoinduced electron transfer, and NMR, method evaluation, overview
Variants: L27A/L28A site-directed mutagenesis; L28A site-directed mutagenesis, the L28A mutation reduces the in vitro denaturation temperature of HemK-N-terminal domain from 50°C to 30°C
Cloning: gene HEMK1, recombinant expression of isolated N-terminal domain and of truncated mutants in Escherichia coli, cotranslational folding of the HemK N-terminal domain
Names used: HemK; Hemk1